Pathway figure: Lys lactylation isomers and how to distinguish between them
Paper: Biochemistry and regulation of histone lysine l-lactylation. Xinlei Sheng, et al. Nat Rev Mol Cell Biol. 2026 Feb;27(2). PMC12920031, F3

Caption: a, The three Lys lactylation isomers include l-lactylation (Kl-la), which is derived from l-lactate, d-lactylation (Kd-la), which is derived from S-d-lactoylglutathione (LGSH), and N-ε-(carboxyethyl)-lysine (Kce), which is derived from methylglyoxal (MGO). b, The metabolic pathways involved in generation of Kl-la, Kd-la and Kce. The key enzymes and potential side reactions are indicated. In addition to Lys residues, MGO and LGSH are also highly reactive with a broad range of nucleophilic molecules (blue box), including Arg and Cys residues, nucleic acids and lipids. c, Analytical methods for detecting and characterizing Lys lactylation isomers, featuring two main approaches: immunological methods using isomer-specific antibodies, including immunoprecipitation coupled with mass spectrometry (IP–MS), immunohistochemistry (IHC) and western blotting, and chromatography-based methods using high-performance liquid chromatography coupled with tandem mass spectrometry (HPLC–MS/MS) analysis with chiral separation capabilities. This method can compare endogenous peptides with synthetic peptide standards to distinguish constitutional isomers. Chemical derivatization using Mosher’s reagent and chiral column, when combined with HPLC–MS/MS, allows for stereochemical discrimination between Kl-la and Kd-la. d, The chemical derivatization reactions and chromatography separation of Lys lactylation isomers. Top: the chemical derivatization reactions between l-lactyl Lys or d-lactyl Lys and methoxy-α-(trifluoromethyl)phenylacetyl chloride (MTPA-Cl; Mosher’s acid chloride). This reaction yields bis-derivatized products that amplify the stereochemical differences between the two isomers. Bottom: the extracted ion chromatograms from HPLC–MS/MS show the separation of the chemically derivatized synthetic Kl-la and Kd-la amino acid standards (light, K0) and the lactylated amino acids derived from cellular peptides (heavy labelled, K8). The extracted ion chromatograms demonstrate the presence of Kl-la in cell-derived peptide. GLO1, glyoxalase 1; GTPSCS, GTP-specific succinyl-CoA synthetase; LDH, lactate dehydrogenase. Panel d adapted from ref. 53, Springer Nature Limited
